# CREBBP+EP300+KAT2B
Organism: Homo sapiens
Identifier: complex of Q09472_Q92793_Q92831

Regulation collected from pathway and interaction resources:
- AKT1 (RAC-alpha serine/threonine-protein kinase) activates CREBBP+EP300+KAT2B [SIGNOR; PMID 17964260]
- AKT2 (RAC-beta serine/threonine-protein kinase) activates CREBBP+EP300+KAT2B [SIGNOR; PMID 17964260]

Intercellular roles and location: intracellular, receptor